Regulator: MKL2 (myocardin related transcription factor B)
Species: Homo sapiens
Database: CollecTRI2
Regulator class: transcription cofactor
Content: signed links from curated resources and from text mining of abstracts (ExTRI2); counts in brackets are statements of an increase or a decrease

Activated targets (9):
- ARC (activity regulated cytoskeleton associated protein): ExTRI2; PMID 30244496
- CAV1 (caveolin 1): ExTRI2; PMID 28542204
- CDK16 (cyclin dependent kinase 16): ExTRI2 (2 up, 0 down); PMID 23692340
- CHRM3 (cholinergic receptor muscarinic 3): ExTRI2 (2 up, 0 down); PMID 34539433
- EWSR1 (EWS RNA binding protein 1): ExTRI2; PMID 33419969
- ITGB1 (integrin subunit beta 1): ExTRI2 (2 up, 0 down); PMID 24794433
- SRF (serum response factor): ExTRI2 (2 up, 0 down); PMID 14565952
- TGFB1 (transforming growth factor beta 1): ExTRI2; PMID 22899851
- TGFB2 (transforming growth factor beta 2): ExTRI2; PMID 22899851

Repressed targets (4):
- CEBPA (CCAAT enhancer binding protein alpha): ExTRI2; PMID 28278164
- EDNRB (endothelin receptor type B): ExTRI2 (2 up, 1 down); PMID 30332284
- ICAM1 (intercellular adhesion molecule 1): ExTRI2; PMID 26024305
- PPARG (peroxisome proliferator activated receptor gamma): ExTRI2; PMID 28278164

Targets with no sign in the literature, given a positive sign by the database's default rules (7):
- MMP2 (matrix metallopeptidase 2): ExTRI2; PMID 22449415
- NEXN (nexilin F-actin binding protein): ExTRI2; PMID 30158653
- SPDL1 (spindle apparatus coiled-coil protein 1): ExTRI2; PMID 31690663
- AOC3 (amine oxidase copper containing 3): ExTRI2; PMID 33727640
- NOMO1 (NODAL modulator 1): ExTRI2; PMID 32184333, 32184332
- CSPG4 (chondroitin sulfate proteoglycan 4): ExTRI2; PMID 33727640
- MCAM (melanoma cell adhesion molecule): ExTRI2; PMID 31690663, 33727640
